2-methoxy-6-(all-trans-polyprenyl)phenol (Homo sapiens): relations recorded in HumanCyc
The pairs below are inferred automatically from reactions and complexes. Any citations are for those, not for the pair itself.

2-methoxy-6-(all-trans-polyprenyl)phenol is produced from S-adenosyl-L-methionine zwitterion.